Targeting the Diabetic Chaperome to Improve Peripheral Neuropathy
PMC4929790

Automatic matches of the figure's words to Homo sapiens gene names (unchecked): TNF, MICE, SERPINE1, LCN2, LOX, PRSS2, ANGPT2, THBS1, CSF2RB, CXCR2, TREM2, ANXA1, ITGB2, F3, VCAM1, GBP2, NOS1, CTSS, ARC, ARHGDIB, CYTIP, MGST3, FABP4, NFKBIA, MPO, RPSA, TXNIP, IRF1, NR4A1, FOS, NCOR2, CEBPD, HIVEP1, IRF7
